Reaction: lupeol = (S)-2,3-epoxysqualene
Mass and charge balanced.
Compounds:
- lupeol (MNXM4039; chebi:6570), C30H50O, charge 0, SMILES C=C(C)[C@@H]1CC[C@]2(C)CC[C@]3(C)[C@H](CC[C@@H]4[C@@]5(C)CC[C@H](O)C(C)(C)[C@@H]5CC[C@]43C)[C@@H]12
- (S)-2,3-epoxysqualene (MNXM727928; chebi:15441), C30H50O, charge 0, SMILES CC(C)=CCC/C(C)=C/CC/C(C)=C/CC/C=C(\C)CC/C=C(\C)CC[C@@H]1OC1(C)C

The same reaction in each source database:
- KEGG: (S)-2,3-Epoxysqualene <=> Lupeol
- MetaCyc: (3S)-2,3-epoxy-2,3-dihydrosqualene => lupeol
- Rhea: (S)-2,3-epoxysqualene = lupeol
- ModelSEED: Squalene 2,3-oxide = Lupeol

Names: (3S)-2,3-epoxy-2,3-dihydrosqualene mutase (cyclizing, lupeol-forming); BPW; LUPI; R06466; RcLUS; lupeol synthase
EC numbers: 5.4.99.41 (lupeol synthase)
Source identifiers: KEGG R06466, MetaCyc RXN-111, Rhea 31383, ModelSEED rxn04327
MetaNetX MNXR110271
